MNXR161302: Phospholipid: diacylglycerol acyltransferase (16:1(9Z)/20:5(5Z,8Z,11Z,14Z,17Z)/16:1(9Z))

Reaction: 1,2-Diacyl-sn-glycerol(16:1(9Z)/20:5(5Z,8Z,11Z,14Z,17Z)) (MNXM1091529) + Phosphatidylethanolamine(18:0/16:1(9Z)) (MNXM1093868) = Triacylglycerol (16:1(9Z)/20:5(5Z,8Z,11Z,14Z,17Z)/16:1(9Z)) (MNXM1094203) + 1-octadecanoyl-sn-glycero-3-phosphoethanolamine (MNXM722840)
Not balanced or not checked.

The same reaction in each source database:
- BiGG PLDAGAT_HDE_EPA_HDE_PE_12_c (Phospholipid: diacylglycerol acyltransferase (16:1(9Z)/20:5(5Z,8Z,11Z,14Z,17Z)/16:1(9Z))): 1-Acyl-sn-glycero-3-phosphoethanolamine (n-C18:0) + Triacylglycerol (16:1(9Z)/20:5(5Z,8Z,11Z,14Z,17Z)/16:1(9Z)) = 1,2-Diacyl-sn-glycerol(16:1(9Z)/20:5(5Z,8Z,11Z,14Z,17Z)) + Phosphatidylethanolamine(18:0/16:1(9Z))
